Regulation of Ca2+ and electrical alternans in cardiac myocytes: role of CAMKII and repolarizing currents (CellML model, repository Chaste/cellml)

Publication: PMID 17277017

This CellML model is known to run in COR to recreate the results in the published paper. The units have been checked and are consistent. The model will also open in PCEnv but currently will not run as the model produces NaNs.
ABSTRACT: Alternans of cardiac repolarization is associated with arrhythmias and sudden death. At the cellular level, alternans involves beat-to-beat oscillation of the action potential (AP) and possibly Ca2+ transient (CaT). Because of experimental difficulty in independently controlling the Ca2+ and electrical subsystems, mathematical modeling provides additional insights into mechanisms and causality. Pacing protocols were conducted in a canine ventricular myocyte model with the following results: 1) CaT alternans results from refractoriness of the sarcoplasmic reticulum Ca2+ release system; alternation of the L-type calcium current has a negligible effect; 2) CaT-AP coupling during late AP occurs through the sodium-calcium exchanger and underlies AP duration (APD) alternans; 3) increased Ca2+/calmodulin-dependent protein kinase II (CaMKII) activity extends the range of CaT and APD alternans to slower frequencies and increases alternans magnitude; its decrease suppresses CaT and APD alternans, exerting an antiarrhythmic effect; and 4) increase of the rapid delayed rectifier current (IKr) also suppresses APD alternans but without suppressing CaT alternans. Thus CaMKII inhibition eliminates APD alternans by eliminating its cause (CaT alternans) while IKr enhancement does so by weakening CaT-APD coupling. The simulations identify combined CaMKII inhibition and IKr enhancement as a possible antiarrhythmic intervention.
The complete original paper reference is cited below:
Regulation of Ca2+ and electrical alternans in cardiac myocytes: role of CAMKII and repolarizing currents, Leonid M. Livshitz and Yoram Rudy, 2007, American Journal of Physiology: Heart and Circulatory Physiology , 292, H2854-H2866. ( Full text and PDF versions of this article are available to subscribers on the American Journal of Physiology: Heart and Circulatory Physiology website). PubMed ID: 17277017

Component Environment
  values: F = 96485 C per mole, R = 8314 mJ per mole K, Temp = 310 kelvin, K_o = 4.5 mM, Na_o = 140 mM, Ca_o = 1.8 mM
  FonRT = F / Temp / R
Component cell
  values: V = -89.4356 mV, l = 0.01 cm, ra = 0.0011 cm, stim_offset = 100 ms, stim_period = 400 ms, stim_duration = 3 ms, stim_amplitude = -15 uA per uF
  vcell = 1000 * pi * ra * ra * l
  ageo = 2 * pi * ra * ra + 2 * pi * ra * l
  Acap = ageo * 2
  vmyo = vcell * 0.68
  vmito = vcell * 0.24
  vsr = vcell * 0.06
  vnsr = vcell * 0.0552
  vjsr = vcell * 0.0048
  vss = vcell * 0.02
  AF = Acap / F
  past = floor(time / stim_period) * stim_period
  i_Stim = {stim_amplitude if time - past >= stim_offset and time - past <= stim_offset + stim_duration; otherwise 0}
  caiont = ilca + icab + ipca - 2 * inaca + icat
  naiont = ina + inab + 3 * inaca + ilcana + 3 * inak
  kiont = ikr + iks + IK1 + ikp + ilcak - 2 * inak + i_Stim
  d(V)/dtime = -(naiont + kiont + caiont)
Component INa
  values: H = 0.994401, m = 0.00073478, J = 0.996101, GNa = 16 mS per uF, shift_h = 0 mV, perc_reduced_inact_for_IpNa = 0
  ina = GNa * m * m * m * H * J * (V - ENa)
  a = 1 - 1 / (1 + exp((-(V + 40)) / 0.024))
  aH = a * 0.135 * exp((80 + V - shift_h) / (-6.8))
  bH = (1 - a) / (0.13 * (1 + exp((V + 10.66) / (-11.1)))) + a * (3.56 * exp(0.079 * (V - shift_h)) + 3.1 * 100000 * exp(0.35 * (V - shift_h)))
  H_inf = aH * (1 - perc_reduced_inact_for_IpNa / 100) / (aH + bH) + perc_reduced_inact_for_IpNa / 100
  tau_H = 1 / (aH + bH)
  aj = a * ((-127140) * exp(0.2444 * (V - shift_h)) - 3.474e-05 * exp((-0.04391) * (V - shift_h))) * 1 * (V + 37.78) / (1 + exp(0.311 * (V + 79.23)))
  bj = (1 - a) * 0.3 * exp((-2.535e-07) * (V - shift_h)) / (1 + exp((-0.1) * (V + 32))) + a * 0.1212 * exp((-0.01052) * (V - shift_h)) / (1 + exp((-0.1378) * (V + 40.14)))
  j_inf = aj * (1 - perc_reduced_inact_for_IpNa / 100) / (aj + bj) + perc_reduced_inact_for_IpNa / 100
  tau_j = 1 / (aj + bj)
  am = 0.32 * 1 * (V + 47.13) / (1 - exp((-0.1) * (V + 47.13)))
  bm = 0.08 * exp((-V) / 11)
  d(H)/dtime = (H_inf - H) / tau_H
  d(m)/dtime = am * (1 - m) - bm * m
  d(J)/dtime = (j_inf - J) / tau_j
Component ICaL
  values: d = 3.25148e-27, f = 0.997405, gacai = 1, gacao = 0.341, kmca = 0.0006 mM, pca = 0.00054 L per F ms, pna = 6.75e-07 L per F ms, ganai = 0.75, ganao = 0.75, pk = 1.93e-07 L per F ms, gaki = 0.75, gako = 0.75
  dss0 = 1 / (1 + exp((-(V + 10)) / 6.24))
  taud = dss0 * 1 * (1 - exp((-(V + 10)) / 6.24)) / (0.035 * (V + 10))
  dss1 = 1 / (1 + exp((-(V + 60)) / 0.024))
  dss = dss0 * dss1
  fss = 1 / (1 + exp((V + 32) / 8)) + 0.6 / (1 + exp((50 - V) / 20))
  tauf = 1 / (0.0197 * exp(-(0.0337 * (V + 10))^2) + 0.02)
  ibarca = pca * 4 * V * F * FonRT * (gacai * Ca_i * exp(2 * V * FonRT) - gacao * Ca_o) / (exp(2 * V * FonRT) - 1)
  ibarna = pna * V * F * FonRT * (ganai * Na_i * exp(V * FonRT) - ganao * Na_o) / (exp(V * FonRT) - 1)
  ibark = pk * V * F * FonRT * (gaki * K_i * exp(V * FonRT) - gako * K_o) / (exp(V * FonRT) - 1)
  fca = 1 / (1 + Ca_i / kmca)
  ilca = d * f * fca * ibarca
  ilcana = d * f * fca * ibarna
  ilcak = d * f * fca * ibark
  d(d)/dtime = (dss - d) / taud
  d(f)/dtime = (fss - f) / tauf
Component IK1
  values: GK1max = 0.75 mS per uF
  GK1_ = GK1max * sqrt(K_o / 5.4)
  ak1 = 1.02 / (1 + exp(0.2385 * (V - EK - 59.215)))
  bk1 = (0.49124 * exp(0.08032 * (V - EK + 5.476)) + 1 * exp(0.06175 * (V - EK - 594.31))) / (1 + exp((-0.5143) * (V - EK + 4.753)))
  gK1 = GK1_ * ak1 / (ak1 + bk1)
  IK1 = gK1 * (V - EK)
Component IKr
  values: gkrmax = 0.02614 mS per uF, xr = 0.000162195
  r = 1 / (1 + exp((V + 9) / 22.4))
  gkr = gkrmax * sqrt(K_o / 5.4)
  ikr = gkr * xr * r * (V - EK)
  xrss = 1 / (1 + exp((-(V + 10.085)) / 4.25))
  tauxr = 1 / (0.00138 * (V + 14.2) / (1 - exp((-0.123) * (V + 14.2))) + 0.00061 * (V + 38.9) / (exp(0.145 * (V + 38.9)) - 1))
  d(xr)/dtime = (xrss - xr) / tauxr
Component IKs
  values: GKsmax = 0.433 mS per uF, xs1 = 0.0285147, xs2 = 0.0764114
  gks = GKsmax * (1 + 0.6 / (1 + (3.8e-05 / Ca_i)^1.4))
  xss = 1 / (1 + exp((-(V - 1.5)) / 16.7))
  tauxs = 1 / (7.19e-05 * (V + 30) / (1 - exp((-0.148) * (V + 30))) + 0.000131 * (V + 30) / (exp(0.0687 * (V + 30)) - 1))
  iks = gks * xs1 * xs2 * (V - EKs)
  d(xs1)/dtime = (xss - xs1) / tauxs
  d(xs2)/dtime = (xss - xs2) / tauxs / 4
Component INaK
  values: kmnai = 10 mM, kmko = 1.5 mM, ibarnak = 2.25 uA per uF
  sigma = (exp(Na_o / 67.3) - 1) / 7
  fnak = 1 / (1 + 0.1245 * exp((-0.1) * V * FonRT) + 0.0365 * sigma * exp((-V) * FonRT))
  inak = ibarnak * fnak / (1 + (kmnai / Na_i)^2) / (1 + kmko / K_o)
Component INaCa
  values: c1 = 0.00025 uA per uF, c2 = 0.0001, gammas = 0.15
  inaca = c1 * exp((gammas - 1) * V * FonRT) * (exp(V * FonRT) * Na_i^3 * Ca_o - Na_o^3 * Ca_i) / (1 + c2 * exp((gammas - 1) * V * FonRT) * (exp(V * FonRT) * Na_i^3 * Ca_o + Na_o^3 * Ca_i))
Component IKp
  values: GKpmax = 0.00552 mS per uF
  ikp = GKpmax * (V - EK) / (1 + exp((7.488 - V) / 5.98))
Component IpCa
  values: ibarpca = 1.15 uA per uF, kmpca = 0.0005 mM
  ipca = ibarpca * Ca_i / (kmpca + Ca_i)
Component ICab
  values: gcab = 0.003016 mS per uF
  icab = gcab * (V - ln(Ca_o / Ca_i) / (2 * FonRT))
Component INab
  values: GNab = 0.004 mS per uF
  inab = GNab * (V - ENa)
Component ICaT
  values: b = 0.000927462, g = 0.952834, gcat = 0.05 mS per uF
  icat = gcat * b * b * g * (V - ECa)
  bss = 1 / (1 + exp((-(V + 14)) / 10.8))
  taub = 3.7 + 6.1 / (1 + exp((V + 25) / 4.5))
  gss = 1 / (1 + exp((V + 60) / 5.6))
  aa = 1 - 1 / (1 + exp((-V) / 0.0024))
  taug = aa * 1 * ((-0.875) * V + 12) + 12 * (1 - aa)
  d(b)/dtime = (bss - b) / taub
  d(g)/dtime = (gss - g) / taug
Component reversal_potentials
  values: prnak = 0.01833
  ENa = ln(Na_o / Na_i) / FonRT
  ECa = ln(Ca_o / Ca_i) / 2 / FonRT
  EK = ln(K_o / K_i) / FonRT
  EKs = ln((K_o + prnak * Na_o) / (K_i + prnak * Na_i)) / FonRT
Component Irel
  values: Rel = 1.06874e-23 mM per ms, K_Relss = 1 mM, tau = 4.75 ms, kappa = 0.125 mM per mV ms, qn = 9, kmcsqn = 0.8 mM, csqnbar = 10 mM
  alpha_Rel = tau * kappa
  bbb = csqnbar + kmcsqn - Ca_JSR_T
  c = Ca_JSR_T * kmcsqn
  Ca_JSR_free = (-bbb) / 2 + sqrt(bbb^2 + 4 * c) / 2
  Rel_ss = ilca * alpha_Rel / (1 + (K_Relss / Ca_JSR_free)^qn)
  tau_Rel = tau / (1 + 0.0123 / Ca_JSR_free)
  d(Rel)/dtime = (-(Rel_ss + Rel)) / tau_Rel
Component Iup_Ileak
  values: kmup = 0.00092 mM, iupbar = 0.00875 mM per ms, nsrbar = 15 mM, leak_factor = 1
  iup = iupbar * Ca_i / (Ca_i + kmup)
  ileak = leak_factor * iupbar * Ca_NSR / nsrbar
Component Itr
  values: tautr = 120 ms
  itr = (Ca_NSR - Ca_JSR_free) / tautr
Component Na
  values: Na_i = 16.6127 mM, conc_clamp = 1
  d(Na_i)/dtime = (-conc_clamp) * naiont * AF / vmyo
Component K
  values: K_i = 139.731 mM
  d(K_i)/dtime = (-conc_clamp) * kiont * AF / vmyo
Component Ca
  values: Ca_T = 0.025706 mM, Ca_JSR_T = 7.87372 mM, Ca_NSR = 2.71518 mM, Over = 1e-12, cmdnbar = 0.05 mM, trpnbar = 0.07 mM, kmcmdn = 0.00238 mM, kmtrpn = 0.0005 mM
  bmyo = cmdnbar + trpnbar - Ca_T + kmtrpn + kmcmdn
  cmyo = kmcmdn * kmtrpn - Ca_T * (kmtrpn + kmcmdn) + trpnbar * kmcmdn + cmdnbar * kmtrpn
  dmyo = (-kmtrpn) * kmcmdn * Ca_T
  Ca_i = 2 * sqrt(bmyo * bmyo - 3 * cmyo) / 3 * cos(arccos((9 * bmyo * cmyo - 2 * bmyo * bmyo * bmyo - 27 * dmyo) / (2 * (bmyo * bmyo - 3 * cmyo)^1.5)) / 3) - bmyo / 3
  d(Over)/dtime = 0
  d(Ca_T)/dtime = (-caiont) * AF / (vmyo * 2) + (ileak - iup) * vnsr / vmyo + Rel * vjsr / vmyo
  d(Ca_NSR)/dtime = iup - itr * vjsr / vnsr - ileak
  d(Ca_JSR_T)/dtime = itr - Rel